hsa-miR-373-3p
Mus musculus, miRTarBase

Content: experimentally tested microRNA to target interactions; genes are those of the organism named

Weak evidence from HITS-CLIP聽, PMID 24038734 (1):
Map1b
